Left side:
- 1-O-methyl-(5Z,8Z,11Z,14Z)-eicosatetraenoate [methyl arachidonate]: CHEBI:78033; formula C21H34O2, charge 0; SMILES CCCCC/C=C\C/C=C\C/C=C\C/C=C\CCCC(=O)OC
- O2 [dioxygen]: CHEBI:15379; formula O2, charge 0; SMILES O=O
Right side:
- 1-O-methyl-(8R)-hydroperoxy-(5Z,9E,11Z,14Z)-eicosatrienoate [8(R)-HPETE methyl ester]: CHEBI:78180; formula C21H34O4, charge 0; SMILES CCCCC/C=C\C/C=C\C=C\[C@@H](C/C=C\CCCC(=O)OC)OO
Reaction SMILES (left to right): CCCCC/C=C\C/C=C\C/C=C\C/C=C\CCCC(=O)OC.O=O>>CCCCC/C=C\C/C=C\C=C\[C@@H](C/C=C\CCCC(=O)OC)OO
Status: approved, chemically balanced.

Enzymes curated in Swiss-Prot (3 proteins, 3 organisms):
- Mus musculus (Mouse): Alox12b, Arachidonate 12-lipoxygenase, 12R-type (O70582; physiological direction left-to-right; experimental; PMID:11256953, PMID:16129665)
- Homo sapiens (Human): ALOX12B, Arachidonate 12-lipoxygenase, 12R-type (O75342; physiological direction left-to-right; by similarity)
- Rattus norvegicus (Rat): Alox12b, Arachidonate 12-lipoxygenase, 12R-type (Q2KMM4; physiological direction left-to-right; by similarity)

Literature: PMID:16129665

These participants make up RHEA:61868: 1-O-methyl-(5Z,8Z,11Z,14Z)-eicosatetraenoate + O2 = 1-O-methyl-(8R)-hydroperoxy-(5Z,9E,11Z,14Z)-eicosatrienoate
Specific form of: 1-O-methyl-(5Z,8Z,11Z,14Z)-eicosatetraenoate + O2 = 1-O-methyl-8-hydroperoxy-(5Z,9E,11Z,14Z)-eicosatetraenoate (RHEA:43480)
